myxochromide S biosynthetic gene cluster from Stigmatella aurantiaca (MIBiG BGC0001431)

Organism: Stigmatella aurantiaca (NCBI taxon 41)
Biosynthetic class: NRPS, Type I (thioesterases mchC (Type I); release by macrolactonization); PKS, Iterative type I
Locus: KX622601.1
Annotation: completeness complete, quality questionable.

Compounds
- myxochromide S: C38H54N6O8, 722.4003 Da; SMILES CC(C[C@@H]1NC([C@@H](N(C)C(=O)/C=C/C=C/C=C/C=C/C=C/C=C/C=C/C)[C@@H](C)OC(=O)[C@H](CCC(=O)N)NC([C@H](C)NC(=O)[C@H](C)NC1=O)=O)=O)C; structure evidence: Mass spectrometry

Genes, in cluster order
- APZ78840.1 (716 aa, - strand): cation/H(+) antiporter. predicted role: transport
- APZ78841.1 (401 aa, - strand): hydrolase
- APZ78842.1 (846 aa, - strand): ABC transporter permease
- APZ78843.1 (233 aa, - strand): ABC transporter ATP-binding protein. predicted role: transport
- mchA (APZ78844.1; 2166 aa, + strand): polyketide synthase. predicted role: biosynthetic; domain order PKS_KS(Hybrid-KS) - PKS_AT - PKS_DH - PKS_ER - PKS_KR - PKS_PP
- mchB (APZ78845.1; 3057 aa, + strand): nonribosomal peptide synthetase. predicted role: biosynthetic; domain order Condensation_LCL - AMP-binding - nMT - PCP - Condensation_LCL - AMP-binding - PCP - Epimerization - TIGR01720
- mchC (APZ78846.1; 4468 aa, + strand): nonribosomal peptide synthetase. predicted role: biosynthetic; domain order NRPS-COM_Nterm - Condensation_DCL - AMP-binding - PCP - Condensation_LCL - AMP-binding - PCP - Condensation_LCL - AMP-binding - PCP - Condensation_LCL - AMP-binding - PCP - Thioesterase
- mchD (APZ78847.1; 202 aa, + strand): membrane protein
- APZ78848.1 (272 aa, - strand): alpha/beta hydrolase. predicted role: biosynthetic, additional; domains Abhydrolase_6, PF00561
- APZ78849.1 (252 aa, + strand): uncharacterized protein
- APZ78850.1 (307 aa, + strand): coproporphyrinogen III oxidase
- APZ78851.1 (180 aa, + strand): uncharacterized protein

Assembly line
Module 1 on mchA (PKS modular): ketosynthase - acyltransferase - dehydratase - enoylreductase - ketoreductase - ACP. iterative
Module 2 on mchB (NRPS type1): condensation (LCL) - adenylation selecting threonine [Sequence-based prediction] - methyltransferase
Module 3 on mchB (NRPS type1): condensation (LCL) - adenylation selecting leucine [Sequence-based prediction] - epimerase
Module 4 on mchC (NRPS type1): condensation (DCL) - adenylation selecting alanine [Sequence-based prediction]
Module 6 on mchC (NRPS type1): condensation (LCL) - adenylation selecting alanine [Sequence-based prediction]
Module 7 on mchC (NRPS type1): condensation (LCL) - adenylation selecting glutamine [Sequence-based prediction]

References: PMID 28128551